iUMN146_1321: Folate Metabolism
Organism: Escherichia coli UM146
9 reactions and 10 genes.

1. Glycolaldehyde dehydrogenase (GCALDD), EC 1.2.1.21
   Glycolaldehyde + H2O + NAD+ → Glycolate + 2 H+ + NADH  (cytosol)
   Genes: UM146_09930

2. Formyltetrahydrofolate deformylase (FTHFD), EC 3.5.1.10
   10-Formyltetrahydrofolate + H2O → Formate + H+ + 5,6,7,8-Tetrahydrofolate  (cytosol)
   Genes: purU [UM146_10910]

3. Formate-tetrahydrofolate ligase (FTHFLi), EC 6.3.4.3
   ATP + Formate + 5,6,7,8-Tetrahydrofolate → 10-Formyltetrahydrofolate + ADP + Phosphate  (cytosol)

4. Methenyltetrahydrofolate cyclohydrolase (MTHFC), EC 3.5.4.9, 1.5.1.15
   H2O + 5,10-Methenyltetrahydrofolate ⇌ 10-Formyltetrahydrofolate + H+  (cytosol)
   Genes: UM146_14710

5. Glycine Cleavage System (GLYCL), EC 1.4.4.2, 1.8.1.4, 2.1.2.10
   Glycine + NAD+ + 5,6,7,8-Tetrahydrofolate → CO2 + 5,10-Methylenetetrahydrofolate + NADH + Ammonium  (cytosol)
   Genes: UM146_02005 and UM146_02010 and gcvT [UM146_02000] and UM146_23385

6. Methylenetetrahydrofolate dehydrogenase (NADP) (MTHFD), EC 1.5.1.5
   5,10-Methylenetetrahydrofolate + NADP+ ⇌ 5,10-Methenyltetrahydrofolate + NADPH  (cytosol)
   Genes: UM146_14710

7. Tetrahydrofolate aminomethyltransferase (THFAT), EC 2.1.2.10
   H2O + 5,10-Methenyltetrahydrofolate → 5-Formyltetrahydrofolate + H+  (cytosol)
   Genes: glyA [UM146_03965]

8. Aminomethyltransferase (FOMETRi), EC 2.1.2.10
   5-Formyltetrahydrofolate + H+ → H2O + 5,10-Methenyltetrahydrofolate  (cytosol)
   Genes: UM146_01970

9. 5,10-methylenetetrahydrofolate reductase (NADH) (MTHFR2), EC 1.5.1.20
   2 H+ + 5,10-Methylenetetrahydrofolate + NADH → 5-Methyltetrahydrofolate + NAD+  (cytosol)
   Genes: metF [UM146_19965]